Organism: Homo sapiens
Source: MitoCarta3.0 (Rath et al. 2021, PMID:33174596)

Cycle (9):
LETM1 MCU MCUB MICU1 MICU2 MICU3 SLC25A3 SLC8B1 SMDT1

Mitochondrial permeability transition pore (7):
PPIF SLC25A31 SLC25A4 SLC25A5 SLC25A6 VDAC1 VDAC3

EF hand proteins (11):
- EFHD1 (EF-hand domain family member D1)
- MICU1
- MICU2
- MICU3
- RHOT1 (ras homolog family member T1)
- RHOT2 (ras homolog family member T2)
- SLC25A12 (solute carrier family 25 member 12)
- SLC25A13 (solute carrier family 25 member 13)
- SLC25A23 (solute carrier family 25 member 23)
- SLC25A24 (solute carrier family 25 member 24)
- SLC25A25 (solute carrier family 25 member 25)

Mitochondrial pathway: Calcium homeostasis
Parent terms: is a Signaling
Child terms with annotated genes: Calcium cycle (9); Mitochondrial permeability transition pore (7); EF hand proteins (11)
